Pathway figure: How PLCG1 regulates USP1 phosphorylation to mediate 20E-induced gene expression for metamorphosis
Paper: Phospholipase Cγ1 Connects the Cell Membrane Pathway to the Nuclear Receptor Pathway in Insect Steroid Hormone Signaling. Wen Liu, et al. J Biol Chem. 2014 May 9;289(19):13026-13041. PMC4036317, F11
Automatic matches of the figure's words to Homo sapiens gene names (unchecked): PLCG1, CDK10, USP1

Caption: Schematic representation of how PLCG1 regulates USP1 phosphorylation to mediate 20E-induced gene expression for metamorphosis. Through ErGPCR and Gαq, 20E promotes Src family kinases to up-regulate the tyrosine phosphorylation of PLCG1 and induces the migration of phosphorylated PLCG1 toward the cell membrane to produce IP3 and DAG. Then cytosolic calcium signals a fast increase, including the release of the intracellular Ca2+ and the influx of the extracellular Ca2+ via calcium channels (T-type calcium channels and/or TRP channels). The increased Ca2+ and DAG activate PKC to regulate the phosphorylation of USP1 and CDK10 for gene transcription and insect metamorphosis. This chart is based on the models reported by our laboratory, including the ErGPCR-regulated nongenomic action (), the interaction between Hsc70 and USP1 (), and the participation of CDK10-Hsp90-Hsc70-EcRB1 in the 20E transcriptional complex ().
